Thapsigargin
KEGG compound C09561

[Properties]
Formula: C34H50O12
Exact mass: 650.3302
Mol weight: 650.75
Organism: Thapsia garganica

[Classification]
Lipids > PR  Prenol lipids > PR01 Isoprenoids > PR0103 C15 isoprenoids (sesquiterpenes) > PR010341 Guaiane sesquiterpenoids
Phytochemical compounds > Terpenoids > Sesquiterpenoids (C15) > Guaianolide

[Cross-references]
CAS: 67526-95-8
PubChem: 11752
ChEBI: 9516
LIPIDMAPS: LMPR0103410001
KNApSAcK: C00003375
PDB-CCD: TG1[PDBj]
J-GLOBAL: J34.328E
